Organism: Homo sapiens

## Subunits
Pancreas transcription factor 1 subunit alpha (PTF1A, UniProt Q7RTS3). Transcription factor implicated in the cell fate determination in various organs. Binds to the E-box consensus sequence 5'-CANNTG-3'. Plays a role in early and late pancreas development and differentiation. Important for determining whether cells allocated to the pancreatic buds continue towards pancreatic organogenesis or revert back to duodenal fates. May be involved in the maintenance of exocrine pancreas-specific gene expression including ELA1 and amylase. Required for the formation of pancreatic acinar and ductal cells. Plays an important role in cerebellar development. Directly regulated by FOXN4 and RORC during retinal development, FOXN4-PTF1A pathway plays a central role in directing the differentiation of retinal progenitors towards horizontal and amacrine fates.
Transcription factor 12 (TCF12, UniProt Q99081). Transcriptional regulator. Involved in the initiation of neuronal differentiation. Activates transcription by binding to the E box (5'-CANNTG-3').

Enzyme or complex: PTF1-bHLH complex